MPV17L (Homo sapiens): relations recorded in Comparative Toxicogenomics Database

MPV17L is affected by 17beta-estradiol [PMID 23019147]; Arsenic [PMID 25304211]; N(alpha)-methyl-L-tryptophan [PMID 31054353]; benzo[a]pyrene [PMID 27901495]; bisphenol A [PMID 30903817]; copper(II) sulfate [PMID 19549813]; dicrotophos [PMID 28302478]; disodium selenite [PMID 18175754]; nickel sulfate [PMID 22714537]; propanal [PMID 26079696]; silicon dioxide [PMID 25895662]; sodium arsenite [PMID 22714537]; sunitinib [PMID 31533062]; urethane [PMID 28818685]; vorinostat [PMID 27188386].